DNMT3L (DNA methyltransferase 3 like)
Homo sapiens, TRRUST v2

Content: regulatory links found by sentence-based text mining and checked by hand

Repressed targets (1):
- TDG (thymine DNA glycosylase): PMID 20428781
